AlsR regulon
Lactococcus lactis subsp. cremoris SK11, RegPrecise 3

Biological process: Allose utilization
Effector: Allose-6-phosphate
Regulator family: LacI
Regulator locus tag: LACR_1640
Regulog: AlsR - Streptococcaceae
Regulator type: Transcription factor
Regulation mode: repressor
Size: 4 genes in 2 operons
Method: comparative genomics reconstruction; positions are relative to the first gene's start codon

Regulated operons:
- alsR. Site: TTGAGATAACGATTACCCAA at -182 (score 6.5). Genes: alsR (LACR_1640): Transcriptional regulator of D-allose utilization, LacI family.
- alsE-alsI-bglH. Site: TTGGGTAATCGTTATCTCAA at -31 (score 6.5). Genes: alsE (LACR_1639): D-allulose-6-phosphate 3-epimerase (EC 5.1.3.-); alsI (LACR_1638): D-allose-6-phosphate isomerase (EC 5.3.1.-); bglH (LACR_1637): 6-phospho-beta-glucosidase (EC 3.2.1.86).
